Candidate Homo sapiens genes, from OCR of the figure and alias matching: C5, KLHL27, PTS, LPP

Caption: Terpenoid biosynthesis in plants. There are two distinct pathways in plants for the synthesis of the universal precursors isopentenyl pyrophosphate (IPP) and dimethyl-allyl pyrophosphate (DMAPP): the cytoplasm-localized mevalonate (MVA) pathway and the plastid-localized methyl erythritol phosphate (MEP) pathway. The brown color indicates intermediate precursors of plastids (geranyl pyrophosphate) and cytosol (farnesyl pyrophosphate). AACT acetoacetyl-CoA thiolase; HMGCAS 3-hydroxy-3-methylglutaryl-CoA synthase; HMGR 3-hydroxy-3-methylglutaryl-CoA reductase; MK mevalonate-5-kinase; PMK phosphomevalonate kinase; MPD mevalonate-5-phpshate decarboxylase; MPPD mevalonate pyrophosphate decarboxylase; IPK isopentyl pyrophosphate kinase; FPS farnesyl pyrophosphate synthase. DXS 1-deoxy-d-xylulose-5-phosphate synthase; DXR 1-deoxy-d-xylulose 5-phosphate reductoisomerase; CMS 2-c-methyl-d-erythritol 4-phosphate cytidylyltransferase; CMK 4-diphosphocytidyl-2-c-methyl-d-erythritol kinase; MCS 2-c-methyl-d-erythritol 2, 4-cyclodiphosphate synthase; HDS 4-hydroxy-3-methyl-but-2-enyldiphosphate synthase; HDR 4-hydroxy-3-methyl-but-2-enyldiphosphate reductase; GPPS geranyl pyrophosphate synthase; GGPPS geranylgeranyl pyrophosphate synthase; STPS sesquiterpene synthase; LPP linalyl pyrophosphate; NPP neryl pyrophosphate; GAO germacrene A oxidase; GAS germacrene A synthase; CTS costunolide synthase; PTS parthenolide synthase; LNS linalool synthase; LMS limonene synthase; PES pinene synthase; MCS myrcene synthase. As representative examples of terpenoids: linalool, limonene, α-pinene, β-myrcene, germacrene A, germacrene A acid, costunolide and parthenolide are illustrated in chemical structure.
Paper: Metabolic Perturbation and Synthetic Biology Strategies for Plant Terpenoid Production—An Updated Overview. Vimalraj Mani, et al. Plants (Basel). 2021 Oct;10(10):2179. PMC8539415, F1
Pathway figure: Metabolic Perturbation and Synthetic Biology Strategies for Plant Terpenoid Production—An Updated Overview
